PhomYa, Hydroxylase (MITE MITE0000394; uniprot A0A8J9WH54, genpept BDA39139.1)

Organism: Phomopsis leptostromiformis
Cluster: phomopsin A, phomopsin B, phomopsin E (MIBiG BGC0001398)
Hydroxylation of the C-beta of Tyrosine.

Reaction 1: hydroxylation. Hydroxylation of the C-beta of the tyrosine moiety.
  C=C(C)[C@@H]1NC(=O)[C@@H](N)Cc2cc(Cl)c(O)c(c2)O[C@](C)(CC)[C@@H](C(=O)N2CCC[C@H]2C(=O)N[C@H](C(=O)N[C@@H](CC(=O)O)C(=O)O)[C@@H](C)CC)NC1=O => C=C(C)[C@@H]1NC(=O)[C@@H](N)[C@@H](O)c2cc(Cl)c(O)c(c2)O[C@](C)(CC)[C@@H](C(=O)N2CCC[C@H]2C(=O)N[C@H](C(=O)N[C@@H](CC(=O)O)C(=O)O)[C@@H](C)CC)NC1=O
  reaction SMARTS: C=C(C)[C@@H]1NC(=O)[C@@H](N)Cc2cc(Cl)c(O)c(c2)O[C@](C)(CC)[C@@H](C(=O)N2CCC[C@H]2C(=O)N[C@H](C(=O)N[C@@H](CC(=O)O)C(=O)O)[C@@H](C)CC)NC1=O>>C=C(C)[C@@H]1NC(=O)[C@@H](N)[C@@H](O)c2cc(Cl)c(O)c(c2)O[C@](C)(CC)[C@@H](C(=O)N2CCC[C@H]2C(=O)N[C@H](C(=O)N[C@@H](CC(=O)O)C(=O)O)[C@@H](C)CC)NC1=O
  evidence: Knock-out studies; doi:10.1002/anie.202111076

References: doi:10.1002/anie.202111076